Ortholog: Tobravirus coat protein
KEGG ortholog K26588
Symbol: CP

[Functional classification]
  KEGG Orthology (KO) > Brite Hierarchies > Viral protein families > Viral proteins
  Viral proteins > +ssRNA viruses > Tobravirus

[References]
  Goulden MG et al. The complete nucleotide sequence of PEBV RNA2 reveals the presence of a novel open reading frame and provides insights into the structure of tobraviral  subgenomic promoters. Nucleic Acids Res 18:4507-12 (1990) PMID:2388830
